Pathway figure: Review on Electrochemical Sensors and Biosensors Used in Chlorogenic Acid Electroanalysis
Paper: A Review on Electrochemical Sensors and Biosensors Used in Chlorogenic Acid Electroanalysis. Irina Georgiana Munteanu, et al. Int J Mol Sci. 2021 Dec;22(23):13138. PMC8658152, F3
Possible Homo sapiens genes, matched automatically to the figure's text: CGA

Caption: The major metabolic pathway of CGAs.
